Characterised fungal biosynthetic genes: UCS1025A (FunBGCs)

Organism: Acremonium sp. KY4917

Genes, in cluster order
- ucsL (QBC88156.1): trans-acting enoylreductase UcsL